Causal activity model. Organism: Xenopus tropicalis.

1. activity of spib [spatial pattern of transcript expression: PMID 18594023]
   is causally upstream of or within wound healing [spatial pattern of transcript expression: PMID 18594023]
2. activity of spib [morpholino experiment: PMID 18594023]
   is causally upstream of or within hematopoietic stem cell migration [morpholino experiment: PMID 18594023]
3. activity of spib [morpholino experiment: PMID 18594023]
   is causally upstream of or within myeloid cell differentiation [morpholino experiment: PMID 18594023]

Gene products: spib

Model: XB-ART-38025: spib is required for primitive myeloid development in Xenopus.